Compound: Ethyl 4-phenylpiperidine-4-carboxylate
KEGG compound C22685
Also called: 4-Phenylpiperidine-4-carboxylic acid ethyl ester; Pethidine intermediate B; Norpethidine

Properties:
  Formula: C14H19NO2
  Exact mass: 233.1416
  Mol weight: 233.31

Classification:
  Narcotics and psychotropics in Japan [br08308.html] > Narcotics by Control Act Article 2 Table 1 (76 substances)

Cross-references:
  CAS: 77-17-8
  PubChem: 497620040
